Reactions with no subsystem in Rothia mucilaginosa ATCC 25296 (part 5 of 6)
Subsystem of iRM23NL: Genome-scale metabolic model of Rothia mucilaginosa DSM20746 (BioModels MODEL2310240001), a genome-scale metabolic model of Rothia mucilaginosa ATCC 25296. It holds 690 reactions and 219 genes.

454. 1-hydroxy-2-methyl-2-(E)-butenyl 4-diphosphate reductase (ipdp) (IPDPS), EC 1.17.1.2
   1-hydroxy-2-methyl-2-(E)-butenyl 4-diphosphate + H+ + NADH => H2O + Isopentenyl diphosphate + NAD+  (cytosol)
   Genes: ROTMU0001_RS05000
   MetaNetX MNXR100874

455. Melibiose transport (transport mechanism unknown - evidence from biolog data) (MELIB_Et)
   Melibiose [extracellular space] <=> Melibiose [cytosol]

456. D-methionine transport via ABC system (METDabc)
   ATP [cytosol] + H2O [cytosol] + D-Methionine [extracellular space] => ADP [cytosol] + H+ [cytosol] + D-Methionine [cytosol] + Phosphate [cytosol]
   Genes: ROTMU0001_RS08455 or (ROTMU0001_RS00630 and ROTMU0001_RS00635)
   Rhea 29767, 29768; MetaNetX MNXR101472

457. D-methionine transport via diffusion (extracellular to periplasm) (METDtex)
   D-Methionine [extracellular space] <=> D-Methionine [periplasm]
   Rhea 34911, 34912; MetaNetX MNXR101473

458. D-methionine transport via ABC system (periplasm) (METDabcpp)
   ATP [cytosol] + H2O [cytosol] + D-Methionine [periplasm] => ADP [cytosol] + H+ [cytosol] + D-Methionine [cytosol] + Phosphate [cytosol]
   Genes: ROTMU0001_RS03200 or (ROTMU0001_RS00635 and ROTMU0001_RS00640)
   Rhea 29767, 29768; MetaNetX MNXR101472

459. L methionine R oxide transport via ABC system (METSRabc)
   ATP [cytosol] + H2O [cytosol] + L methionine R oxide [extracellular space] => ADP [cytosol] + H+ [cytosol] + L methionine R oxide [cytosol] + Phosphate [cytosol]
   Genes: ROTMU0001_RS08455 or (ROTMU0001_RS00630 and ROTMU0001_RS00635)
   MetaNetX MNXR101487

460. L methionine S oxide transport via ABC system (METSabc)
   ATP [cytosol] + H2O [cytosol] + L Methionine S oxide [extracellular space] => ADP [cytosol] + H+ [cytosol] + L Methionine S oxide [cytosol] + Phosphate [cytosol]
   Genes: ROTMU0001_RS08455 or (ROTMU0001_RS00630 and ROTMU0001_RS00635)
   MetaNetX MNXR101482

461. L-methionine transport via ABC system (METabc)
   ATP [cytosol] + H2O [cytosol] + L-Methionine [extracellular space] => ADP [cytosol] + H+ [cytosol] + L-Methionine [cytosol] + Phosphate [cytosol]
   Genes: ROTMU0001_RS08455 or (ROTMU0001_RS00630 and ROTMU0001_RS00635)
   Rhea 29779, 29780; MetaNetX MNXR101489

462. L-methionine transport via diffusion (extracellular to periplasm) (METtex)
   L-Methionine [extracellular space] <=> L-Methionine [periplasm]
   MetaNetX MNXR101493

463. L-methionine transport via ABC system (periplasm) (METabcpp)
   ATP [cytosol] + H2O [cytosol] + L-Methionine [periplasm] => ADP [cytosol] + H+ [cytosol] + L-Methionine [cytosol] + Phosphate [cytosol]
   Genes: ROTMU0001_RS03200 or (ROTMU0001_RS00635 and ROTMU0001_RS00640)
   Rhea 29779, 29780; MetaNetX MNXR101489

464. Methionine transport, cytosol (METtc)
   L-Methionine [periplasm] => L-Methionine [cytosol]
   Genes: ROTMU0001_RS09020

465. Methionine transport, cytosol (METtc2)
   L-Methionine [periplasm] + H+ [periplasm] => L-Methionine [cytosol] + H+ [cytosol]
   Genes: ROTMU0001_RS02250 or ROTMU0001_RS02400 or ROTMU0001_RS03185 or ROTMU0001_RS05125 or ROTMU0001_RS07320 or WP_155115061.1 or ROTMU0001_RS08715 or ROTMU0001_RS08720

466. Magnesium transport in/out via permease (no H+) (MGt5)
   Magnesium [cytosol] <=> Magnesium [extracellular space]
   Rhea 29827, 29828; MetaNetX MNXR101507

467. Manganese transport via ABC system (MNabc), EC 3.6.3.35
   ATP [cytosol] + H2O [cytosol] + Manganese [extracellular space] => ADP [cytosol] + H+ [cytosol] + Manganese [cytosol] + Phosphate [cytosol]
   Genes: ROTMU0001_RS03000 or (ROTMU0001_RS02990 and ROTMU0001_RS03000)
   Rhea 17365, 17366; MetaNetX MNXR101680

468. Manganese (Mn+2) transport out via proton antiport (periplasm) (MN2t3pp)
   H+ [periplasm] + Manganese [cytosol] => H+ [cytosol] + Manganese [periplasm]
   Genes: ROTMU0001_RS02000
   MetaNetX MNXR101669

469. Manganese Mn2 transport via ABC system periplasm (MNabc_1), EC 3.6.3.35
   ATP [cytosol] + H2O [cytosol] + Manganese [periplasm] => ADP [cytosol] + H+ [cytosol] + Manganese [cytosol] + Phosphate [cytosol]
   Genes: (ROTMU0001_RS01080 and ROTMU0001_RS01085) or (ettA and ROTMU0001_RS05695)
   Rhea 17365, 17366; MetaNetX MNXR101680

470. Molybdate transport via ABC system (MOBDabc), EC 3.6.3.29
   ATP [cytosol] + H2O [cytosol] + Molybdate [extracellular space] => ADP [cytosol] + H+ [cytosol] + Molybdate [cytosol] + Phosphate [cytosol]
   Genes: modA and ROTMU0001_RS04480
   Rhea 22020, 22021; MetaNetX MNXR101689

471. Murein polymerizing transglycosylase (MPTG)
   2 Undecaprenyl-diphospho-N-acetylmuramoyl-(N-acetylglucosamine)-L-ala-D-glu-meso-2,6-diaminopimeloyl-D-ala-D-ala [cytosol] => 2 H+ [cytosol] + Two linked disacharide pentapeptide murein units (uncrosslinked, middle of chain) [periplasm] + 2 Undecaprenyl diphosphate [cytosol]
   Genes: ROTMU0001_RS03110 or murJ
   MetaNetX MNXR143249

472. Murein crosslinking transpeptidase 1A:(A2pm->D-ala) (periplasm) (MCTP1App)
   Two linked disacharide pentapeptide murein units (uncrosslinked, middle of chain) => D-Alanine + Two disacharide linked murein units, pentapeptide crosslinked tetrapeptide (A2pm->D-ala) (middle of chain)  (periplasm)
   Genes: ROTMU0001_RS03110
   MetaNetX MNXR101426

473. D-alanine transport in via proton symport (periplasm) (DALAt2pp)
   D-Alanine [periplasm] + H+ [periplasm] => D-Alanine [cytosol] + H+ [cytosol]
   Genes: ROTMU0001_RS07320
   Rhea 28903, 28904; MetaNetX MNXR97135

474. D-alanine transport via proton symport (DALAt2r)
   D-Alanine [cytosol] + H+ [cytosol] => D-Alanine [extracellular space] + H+ [extracellular space]
   Genes: ROTMU0001_RS03075 or ROTMU0001_RS08720
   Rhea 28903, 28904; MetaNetX MNXR97135

475. Murein D,D-carboxypeptidase (murein5px4p) (periplasm) (MDDCP1pp), EC 3.4.16.4
   H2O + Two disacharide linked murein units, pentapeptide crosslinked tetrapeptide (A2pm->D-ala) (middle of chain) => D-Alanine + Two disacharide linked murein units, tetrapeptide corsslinked tetrapeptide (A2pm->D-ala) (middle of chain)  (periplasm)
   Genes: dacB
   MetaNetX MNXR143206

476. Murein D,D-endopeptidase (murein4px4p) (periplasm) (MDDEP1pp)
   H2O + Two disacharide linked murein units, tetrapeptide corsslinked tetrapeptide (A2pm->D-ala) (middle of chain) => Two linked disacharide tetrapeptide murein units (uncrosslinked, middle of chain)  (periplasm)
   Genes: dacB
   MetaNetX MNXR143210

477. Murein D,D-endopeptidase (murein5px4p) (periplasm) (MDDEP3pp)
   H2O + Two disacharide linked murein units, pentapeptide crosslinked tetrapeptide (A2pm->D-ala) (middle of chain) => Two linked disacharide pentapeptide and tetrapeptide murein units (uncrosslinked, middle of chain)  (periplasm)
   Genes: dacB
   MetaNetX MNXR101436

478. Murein D,D-carboxypeptidase (murein5p4p) (periplasm) (MDDCP4pp), EC 3.4.16.4
   H2O + Two linked disacharide pentapeptide and tetrapeptide murein units (uncrosslinked, middle of chain) => D-Alanine + Two linked disacharide tetrapeptide murein units (uncrosslinked, middle of chain)  (periplasm)
   Genes: dacB
   MetaNetX MNXR143208

479. Murein crosslinking transpeptidase 1B:(A2pm->A2pm) (periplasm) (MCTP1Bpp)
   Two linked disacharide pentapeptide murein units (uncrosslinked, middle of chain) => D-Alanyl-D-alanine + Two disacharide linked murein units, pentapeptide corsslinked tripeptide (A2pm->A2pm) (middle of chain)  (periplasm)
   Genes: ROTMU0001_RS03110
   MetaNetX MNXR143204

480. D-alanyl-D-alanine (DalaDala) transport via ABC system (periplasm) (ALAALAabcpp)
   D-Alanyl-D-alanine [periplasm] + ATP [cytosol] + H2O [cytosol] => ADP [cytosol] + D-Alanyl-D-alanine [cytosol] + H+ [cytosol] + Phosphate [cytosol]
   Genes: ROTMU0001_RS05820 or ROTMU0001_RS08590 or (ROTMU0001_RS05820 and ROTMU0001_RS08560)
   MetaNetX MNXR95677

481. Murein L,D-carboxypeptidase (murein5px3p) (periplasm) (MLDCP3App), EC 3.4.17.13
   H2O + Two disacharide linked murein units, pentapeptide corsslinked tripeptide (A2pm->A2pm) (middle of chain) => D-Alanyl-D-alanine + Two disacharide linked murein units, tripeptide crosslinked tripeptide (A2pm->A2pm) (middle of chain)  (periplasm)
   MetaNetX MNXR143241

482. Murein L,D-endopeptidase (murein3px3p) (periplasm) (MLDEP1pp)
   H2O + Two disacharide linked murein units, tripeptide crosslinked tripeptide (A2pm->A2pm) (middle of chain) => Two linked disacharide tripeptide murein units (uncrosslinked, middle of chain)  (periplasm)
   Genes: ROTMU0001_RS02230
   MetaNetX MNXR143242

483. Murein lytic transglycosylase (murein3p3p) (periplasm) (MLTGY3pp)
   Two linked disacharide tripeptide murein units (uncrosslinked, middle of chain) => 2 N-Acetyl-D-glucosamine(anhydrous)N-Acetylmuramyl-tripeptide  (periplasm)
   Genes: ROTMU0001_RS09250
   MetaNetX MNXR143247

484. N-Acetyl-D-glucosamine(anhydrous)N-Acetylmuramyl-tripeptide amidase (periplasm) (AGM3PApp)
   N-Acetyl-D-glucosamine(anhydrous)N-Acetylmuramyl-tripeptide + H2O => L-alanine-D-glutamate-meso-2,6-diaminoheptanedioate + N-Acetyl-D-glucosamine(anhydrous)N-Acetylmuramic acid  (periplasm)
   MetaNetX MNXR95543

485. Murein L,D-endopeptidase (murein5px3p) (periplasm) (MLDEP2pp)
   H2O + Two disacharide linked murein units, pentapeptide corsslinked tripeptide (A2pm->A2pm) (middle of chain) => Two linked disacharide pentapeptide and tripeptide murein units (uncrosslinked, middle of chain)  (periplasm)
   Genes: ROTMU0001_RS02230
   MetaNetX MNXR143243

486. Murein D,D-carboxypeptidase (murein5p3p) (periplasm) (MDDCP5pp), EC 3.4.16.4
   H2O + Two linked disacharide pentapeptide and tripeptide murein units (uncrosslinked, middle of chain) => D-Alanine + Two linked disacharide tetrapeptide and tripeptide murein units (uncrosslinked, middle of chain)  (periplasm)
   Genes: dacB
   MetaNetX MNXR143209

487. Murein lytic transglycosylase (murein4p3p) (periplasm) (MLTGY2pp)
   Two linked disacharide tetrapeptide and tripeptide murein units (uncrosslinked, middle of chain) => N-Acetyl-D-glucosamine(anhydrous)N-Acetylmuramyl-tripeptide + N-Acetyl-D-glucosamine(anhydrous)N-Acetylmuramyl-tetrapeptide  (periplasm)
   Genes: ROTMU0001_RS09250
   MetaNetX MNXR143246

488. N-Acetyl-D-glucosamine(anhydrous)N-Acetylmuramyl-tetrapeptide amidase (periplasm) (AGM4PApp)
   N-Acetyl-D-glucosamine(anhydrous)N-Acetylmuramyl-tetrapeptide + H2O => L-alanine-D-glutamate-meso-2,6-diaminoheptanedioate-D-alanine + N-Acetyl-D-glucosamine(anhydrous)N-Acetylmuramic acid  (periplasm)
   MetaNetX MNXR95546

489. Murein D,D-carboxypeptidase (murein5p5p) (periplasm) (MDDCP3pp), EC 3.4.16.4
   H2O + Two linked disacharide pentapeptide murein units (uncrosslinked, middle of chain) => D-Alanine + Two linked disacharide pentapeptide and tetrapeptide murein units (uncrosslinked, middle of chain)  (periplasm)
   Genes: dacB
   MetaNetX MNXR101431

490. Murein polymerizing transglycosylase 2 (three linked units) (MPTG2)
   Two linked disacharide pentapeptide murein units (uncrosslinked, middle of chain) [periplasm] + Undecaprenyl-diphospho-N-acetylmuramoyl-(N-acetylglucosamine)-L-ala-D-glu-meso-2,6-diaminopimeloyl-D-ala-D-ala [cytosol] => H+ [cytosol] + Three linked disacharide pentapeptide murein units (uncrosslinked, middle of chain) [periplasm] + Undecaprenyl diphosphate [cytosol]
   Genes: murJ
   MetaNetX MNXR143250

491. Murein crosslinking transpeptidase 1A:(A2pm->D-ala) (periplasm) (MCTP2App)
   Three linked disacharide pentapeptide murein units (uncrosslinked, middle of chain) => 2 D-Alanine + Three disacharide linked murein units (pentapeptide crosslinked tetrapeptide (A2pm->D-ala) tetrapeptide corsslinked tetrapeptide (A2pm->D-ala)) (middle of chain)  (periplasm)
   Genes: ROTMU0001_RS03110
   MetaNetX MNXR143205

492. Murein D,D-carboxypeptidase (murein5px4px4p) (periplasm) (MDDCP2pp), EC 3.4.16.4
   H2O + Three disacharide linked murein units (pentapeptide crosslinked tetrapeptide (A2pm->D-ala) tetrapeptide corsslinked tetrapeptide (A2pm->D-ala)) (middle of chain) => D-Alanine + Three disacharide linked murein units (tetrapeptide crosslinked tetrapeptide (A2pm->D-ala) & tetrapeptide corsslinked tetrapeptide (A2pm->D-ala)) (middle of chain)  (periplasm)
   Genes: dacB
   MetaNetX MNXR143207

493. Murein D,D-endopeptidase (murein4px4px4p) (periplasm) (MDDEP4pp)
   H2O + Three disacharide linked murein units (tetrapeptide crosslinked tetrapeptide (A2pm->D-ala) & tetrapeptide corsslinked tetrapeptide (A2pm->D-ala)) (middle of chain) => Three disacharide linked murein units (tetrapeptide crosslinked tetrapeptide (A2pm->D-ala), one uncrosslinked tetrapaptide) (middle of chain)  (periplasm)
   Genes: dacB
   MetaNetX MNXR143211

494. Murein lytic transglycosylase (murein4px4p4p) (periplasm) (MLTGY4pp)
   Three disacharide linked murein units (tetrapeptide crosslinked tetrapeptide (A2pm->D-ala), one uncrosslinked tetrapaptide) (middle of chain) => N-Acetyl-D-glucosamine(anhydrous)N-Acetylmuramyl-tetrapeptide + Two disacharide linked murein units, tetrapeptide corsslinked tetrapeptide (A2pm->D-ala) (middle of chain)  (periplasm)
   Genes: ROTMU0001_RS09250
   MetaNetX MNXR143248

495. Undecaprenyl-diphosphatase (UDCPDP)
   H2O + Undecaprenyl diphosphate => H+ + Phosphate + Undecaprenyl phosphate  (cytosol)
   Rhea 17069, 17070; MetaNetX MNXR105042

496. Methanesulfonate transport via ABC system (MSO3abc)
   ATP [cytosol] + H2O [cytosol] + Methanesulfonate [extracellular space] => ADP [cytosol] + H+ [cytosol] + Methanesulfonate [cytosol] + Phosphate [cytosol]
   Genes: ROTMU0001_RS08405
   MetaNetX MNXR101741

497. MS_1
   L-Homocysteine + 5 Methyltetrahydropteroyltri L glutamate C25H36N8O12 => Tetrahydropteroyltri L glutamate C24H34N8O12 + L-Methionine  (cytosol)
   Genes: metE

498. MTAM_1
   5-Formyltetrahydrofolate + H+ <=> H2O + 5,10-Methenyltetrahydrofolate  (cytosol)

499. N-acetylornithine deacetylase (NACODA)
   N-Acetyl-L-glutamate 5-semialdehyde + H2O => Acetate + L-Glutamate 5-semialdehyde  (cytosol)
   Genes: argE
   Rhea 30503, 30504; MetaNetX MNXR101860

500. NAD diphosphatase, peroxisomal (NADDPp_1)
   H2O + NAD+ <=> AMP + NMN + 2 H+  (cytosol)

501. NAD kinase dTTP (NADKd)
   DTTP + NAD+ <=> DTDP + NADP+ + H+  (cytosol)
   Genes: ROTMU0001_RS01240

502. NADPH Quinone Reductase (Ubiquinone-8) (NADPHQR2)
   H+ + NADPH + Ubiquinone-8 => NADP+ + Ubiquinol-8  (cytosol)
   Genes: ROTMU0001_RS02485
   Rhea 29111, 29112; MetaNetX MNXR101891

503. Sodium transport out via ABC system (NAabcO), EC 3.6.3.15, 3.6.3.7
   ATP [cytosol] + H2O [cytosol] + Sodium [cytosol] => ADP [cytosol] + H+ [cytosol] + Sodium [extracellular space] + Phosphate [cytosol]
   Genes: ROTMU0001_RS06655
   Rhea 14633, 14634; MetaNetX MNXR101802

504. Sodium proton antiporter  HNA is 11 (NAt3_1)
   H+ [extracellular space] + Sodium [cytosol] => H+ [cytosol] + Sodium [extracellular space]
   Genes: ROTMU0001_RS03910
   Rhea 29419, 29420; MetaNetX MNXR101803

505. Sodium proton antiporter (H:NA is 2) (periplasm) (NAt3_2pp)
   2 H+ [periplasm] + Sodium [cytosol] => 2 H+ [cytosol] + Sodium [periplasm]
   Genes: nhaA
   Rhea 29251, 29252; MetaNetX MNXR101915

506. Sodium transport out via proton antiport (cytoplasm to periplasm) (NAt3pp)
   H+ [periplasm] + Sodium [cytosol] => H+ [cytosol] + Sodium [periplasm]
   Genes: ROTMU0001_RS07405
   Rhea 29419, 29420; MetaNetX MNXR101803

507. Nicotinamide acid uptake (NCAMUP)
   Nicotinamide [extracellular space] <=> Nicotinamide [cytosol]
   MetaNetX MNXR101918

508. Ammomnium proton dissociation (NH3c)
   H+ + Ammonia <=> Ammonium  (cytosol)
   Genes: none (spontaneous)
   MetaNetX MNXR101948

509. Ammonia transport via diffusion (extracellular to periplasm) (NH4tex)
   Ammonium [extracellular space] <=> Ammonium [periplasm]
   Genes: none (spontaneous)
   Rhea 28747, 28748; MetaNetX MNXR101950

510. Ammonia reversible transport (periplasm) (NH4tpp)
   Ammonium [periplasm] <=> Ammonium [cytosol]
   Genes: none (spontaneous)
   Rhea 28747, 28748; MetaNetX MNXR101950

511. NMN permease (NMNP)
   NMN [extracellular space] => NMN [cytosol]
   Rhea 28482, 28483; MetaNetX MNXR101972

512. Nitrite transport via diffusion (extracellular to periplasm) (NO2tex)
   Nitrite [extracellular space] <=> Nitrite [periplasm]
   Rhea 28983, 28984; MetaNetX MNXR101912

513. Nitrite Reductase (Ubiquinole-8, periplasm) (NTRIR3pp)
   2 H+ [periplasm] + Nitrite [periplasm] + 3 Ubiquinol-8 [cytosol] => 2 H2O [periplasm] + Ammonium [periplasm] + 3 Ubiquinone-8 [cytosol]
   Rhea 29155, 29156; MetaNetX MNXR102064

514. Nitric oxide transport via diffusion (extracellular to periplasm) (NOtex)
   Nitric oxide [extracellular space] <=> Nitric oxide [periplasm]
   MetaNetX MNXR101998

515. NO transport (diffusion) (NOtpp)
   Nitric oxide [periplasm] <=> Nitric oxide [cytosol]
   Genes: none (spontaneous)
   MetaNetX MNXR101998

516. Nitric oxide dioxygenase (NODOx), EC 1.14.12.17
   NADH + 2 Nitric oxide + 2 O2 => H+ + NAD+ + 2 Nitrate  (cytosol)
   Genes: ROTMU0001_RS08825
   Rhea 19469, 19470; KEGG R05724; MetaNetX MNXR101996

517. Nitric oxide dioxygenase (NODOy), EC 1.14.12.17
   NADPH + 2 Nitric oxide + 2 O2 => H+ + NADP+ + 2 Nitrate  (cytosol)
   Genes: ROTMU0001_RS08825
   Rhea 19465, 19466; KEGG R05725; MetaNetX MNXR101997

518. Naphthoate synthase (NPHS), EC 4.1.3.36
   O-Succinylbenzoyl-CoA <=> CoA + 1,4-Dihydroxy-2-naphthoate  (cytosol)
   Genes: ROTMU0001_RS04140
   Rhea 15525, 15526; KEGG R04150; MetaNetX MNXR102012

519. 1,4-dihydroxy-2-naphthoate octaprenyltransferase (DHNAOT)
   1,4-Dihydroxy-2-naphthoate + All-trans-Octaprenyl diphosphate => 2-Demethylmenaquinone 8 + CO2 + H+ + Diphosphate  (cytosol)
   MetaNetX MNXR97406

520. NADPH Quinone Reductase (2-Demethylmenaquinone-8) (NADPHQR4)
   2-Demethylmenaquinone 8 + H+ + NADPH => 2-Demethylmenaquinol 8 + NADP+  (cytosol)
   Genes: ROTMU0001_RS02485
   Rhea 30511, 30512; MetaNetX MNXR101893

521. Tetrathionate Dehydrogenase Demethylmenaquinol 8 periplasm (TETDHpp2)
   2-Demethylmenaquinol 8 [cytosol] + Tetrathionate [periplasm] => 2-Demethylmenaquinone 8 [cytosol] + 2 H+ [periplasm] + 2 Thiosulfate [periplasm]
   MetaNetX MNXR104780

522. Thiosulfate transport via ABC system (periplasm) (TSULabcpp), EC 3.6.3.25
   ATP [cytosol] + H2O [cytosol] + Thiosulfate [periplasm] => ADP [cytosol] + H+ [cytosol] + Phosphate [cytosol] + Thiosulfate [cytosol]
   Genes: ettA or ROTMU0001_RS05005
   Rhea 29871, 29872; MetaNetX MNXR104964

523. Thiosulfate transport via diffusion (extracellular to periplasm) (TSULtex)
   Thiosulfate [periplasm] <=> Thiosulfate [extracellular space]
   Rhea 32807, 32808; MetaNetX MNXR104966

524. 5'-nucleotidase (dIMP) (NTD12)
   DIMP C10H12N4O7P + H2O => Deoxyinosine + Phosphate  (cytosol)
   Rhea 29383, 29384; MetaNetX MNXR102031

525. Nucleoside triphosphate pyrophosphorylase (datp) (NTPP5), EC 3.6.1.19, 3.6.1.9
   DATP + H2O => DAMP + H+ + Diphosphate  (cytosol)
   Genes: ROTMU0001_RS07190
   Rhea 28334, 28335; MetaNetX MNXR97173

526. Oxygen transport via diffusion (extracellular to periplasm) (O2tex)
   O2 [extracellular space] <=> O2 [periplasm]
   Genes: none (spontaneous)
   MetaNetX MNXR102090

527. O2 transport via diffusion (periplasm) (O2tpp)
   O2 [periplasm] <=> O2 [cytosol]
   Genes: none (spontaneous)
   MetaNetX MNXR102090

528. 2-Oxobutanoate dehydrogenase, cytosolic (OBDHc)
   2-Oxobutanoate + CoA + NAD+ => CO2 + NADH + Propanoyl-CoA  (cytosol)
   Genes: ROTMU0001_RS00660
   Rhea 33223, 33224; MetaNetX MNXR102133

529. Octanoate transport via diffusion (extracellular to periplasm) (OCTAtex)
   Octanoate (n-C8:0) [extracellular space] <=> Octanoate (n-C8:0) [periplasm]
   Rhea 29759, 29760; MetaNetX MNXR99126

530. Fatty-acid-CoA ligase (octanoate transport via vectoral Co-A coupling) (FACOAL80t2pp)
   ATP [cytosol] + CoA [cytosol] + H+ [periplasm] + Octanoate (n-C8:0) [periplasm] => AMP [cytosol] + H+ [cytosol] + Octanoyl-CoA (n-C8:0CoA) [cytosol] + Diphosphate [cytosol]
   Genes: ROTMU0001_RS00645
   Rhea 51824, 51825; MetaNetX MNXR99206

531. Fatty-acid-CoA thioesterase (octanoate) (FACOAE80)
   H2O + Octanoyl-CoA (n-C8:0CoA) => CoA + H+ + Octanoate (n-C8:0)  (cytosol)
   Genes: ROTMU0001_RS03385
   Rhea 30143, 30144; MetaNetX MNXR99140

532. Fatty acid synthase  n C100 (FAS100), EC 2.3.1.85
   3 H+ + Malonyl CoA + 2 NADPH + Octanoate (n-C8:0) => CO2 + CoA + Decanoate (n-C10:0) + H2O + 2 NADP+  (cytosol)
   MetaNetX MNXR99382

533. 2-oxoisovalerate dehydrogenase (acylating; 3-methyl-2-oxopentanoate) (OIVD3), EC 1.2.1.25, 1.2.1.-
   (S)-3-Methyl-2-oxopentanoate + CoA + NAD+ => 2-Methylbutanoyl-CoA + CO2 + NADH  (cytosol)
   Genes: ROTMU0001_RS00660 or lpdA
   Rhea 30907, 30908; MetaNetX MNXR102174

534. B-ketoacyl synthetase (Anteiso-C17:0) (KAS12), EC 2.3.1.41
   2-Methylbutanoyl-CoA + 17 H+ + 6 Malonyl CoA + 12 NADPH => 6 CO2 + 7 CoA + Fatty acid (Anteiso-C17:0) + 5 H2O + 12 NADP+  (cytosol)
   Genes: ROTMU0001_RS07880 and fabF
   MetaNetX MNXR100910

535. Fatty acid  CoA ligase  anteiso C170 (FACOAL170_anteiso)
   ATP + CoA + Fatty acid (Anteiso-C17:0) <=> AMP + Anteiso C170 CoA C38H64N7O17P3S1 + Diphosphate  (cytosol)
   Genes: ROTMU0001_RS00645 or ROTMU0001_RS02040
   MetaNetX MNXR99161

536. B-ketoacyl synthetase (Anteiso-C15:0) (KAS4), EC 2.3.1.41
   2-Methylbutanoyl-CoA + 14 H+ + 5 Malonyl CoA + 10 NADPH => 5 CO2 + 6 CoA + Fatty acid (Anteiso-C15:0) + 4 H2O + 10 NADP+  (cytosol)
   Genes: (ROTMU0001_RS07880 and fabF) or (ROTMU0001_RS07880 and fabF and ROTMU0001_RS03265)
   MetaNetX MNXR100920

537. Fatty acid  CoA ligase  anteiso C150 (FACOAL150_anteiso)
   ATP + CoA + Fatty acid (Anteiso-C15:0) <=> AMP + Anteiso C150 CoA C36H60N7O17P3S1 + Diphosphate  (cytosol)
   Genes: ROTMU0001_RS00645 or ROTMU0001_RS02040
   MetaNetX MNXR99152

538. L-phenylalanine transport via diffusion (extracellular to cytosol) (PHEtec)
   L-Phenylalanine [extracellular space] <=> L-Phenylalanine [cytosol]
   Rhea 27950, 27951; MetaNetX MNXR102637

539. L-phenylalanine transport via diffusion (extracellular to periplasm) (PHEtex)
   L-Phenylalanine [extracellular space] <=> L-Phenylalanine [periplasm]
   Rhea 27950, 27951; MetaNetX MNXR102637

540. L-phenylalanine reversible transport via proton symport (periplasm) (PHEt2rpp)
   H+ [periplasm] + L-Phenylalanine [periplasm] => H+ [cytosol] + L-Phenylalanine [cytosol]
   Genes: ROTMU0001_RS08720
   Rhea 28923, 28924; MetaNetX MNXR102635

541. Phosphate transport via ABC system (PIabc), EC 3.6.3.27
   ATP [cytosol] + H2O [cytosol] + Phosphate [extracellular space] => ADP [cytosol] + H+ [cytosol] + 2 Phosphate [cytosol]
   Genes: ROTMU0001_RS01135
   Rhea 24440, 24441; MetaNetX MNXR102870

542. Inorganic phosphate exchange, diffusion (PIt)
   Phosphate [cytosol] => Phosphate [extracellular space]
   Rhea 32823, 32824; MetaNetX MNXR102871

543. Phosphate reversible transport via symport (PIt2r)
   H+ [extracellular space] + Phosphate [extracellular space] => H+ [cytosol] + Phosphate [cytosol]
   Genes: ROTMU0001_RS00895
   Rhea 29939, 29940; MetaNetX MNXR102872

544. Phosphate reversible transport via symport (periplasm) (PIt2rpp)
   H+ [periplasm] + Phosphate [periplasm] => H+ [cytosol] + Phosphate [cytosol]
   Genes: ROTMU0001_RS00895
   Rhea 29939, 29940; MetaNetX MNXR102872

545. Transport of (R)-Pantothenate (PNTOte)
   (R)-Pantothenate [extracellular space] <=> (R)-Pantothenate [cytosol]
   Rhea 34975, 34976; MetaNetX MNXR103051

546. Inorganic diphosphatase (PPA), EC 3.6.1.1
   H2O + Diphosphate => H+ + 2 Phosphate  (cytosol)
   Genes: ROTMU0001_RS04070
   Rhea 24576, 24577; KEGG R00004; MetaNetX MNXR100808

547. Propionate kinase (PPAKr), EC 2.7.2.15
   ADP + Propanoyl phosphate <=> ATP + Propionate (n-C3:0)  (cytosol)
   Genes: ROTMU0001_RS01130
   MetaNetX MNXR95897

548. Acetate-CoA ligase (ADP-forming) (ACCOAL), EC 6.2.1.13
   ATP + CoA + Propionate (n-C3:0) => ADP + Phosphate + Propanoyl-CoA  (cytosol)
   MetaNetX MNXR95221

549. Propionate transport via diffusion (PPAtex)
   Propionate (n-C3:0) [extracellular space] <=> Propionate (n-C3:0) [periplasm]
   MetaNetX MNXR103094

550. Na+/Propionate symporter (periplasm) (PPAt4pp)
   Sodium [periplasm] + Propionate (n-C3:0) [periplasm] => Sodium [cytosol] + Propionate (n-C3:0) [cytosol]
   Genes: putP
   MetaNetX MNXR103093

551. Polyphosphate kinase (PPK)
   ATP + Phosphate => ADP + Diphosphate  (cytosol)
   Genes: ppk2

552. Polyphosphate kinase (PPK2)
   ATP + Diphosphate => ADP + Inorganic triphosphate  (cytosol)
   Genes: ppk2

553. Adenylate kinase (Inorganic triphosphate) (ADK2), EC 2.7.4.3
   AMP + Inorganic triphosphate <=> ADP + Diphosphate  (cytosol)
   Genes: ROTMU0001_RS04705
   MetaNetX MNXR95451

554. Inorganic triphosphatase (PPA2), EC 3.6.1.25
   H2O + Inorganic triphosphate => H+ + Phosphate + Diphosphate  (cytosol)
   Genes: ROTMU0001_RS04070
   Rhea 14157, 14158; KEGG R00138; MetaNetX MNXR103069

555. Triphosphate transport in via proton (PPPItex)
   Triphosphate [extracellular space] <=> Inorganic triphosphate [cytosol]

556. Peptidoglycan subunit synthesis (PPTGS_BS)
   Undecaprenyl-diphospho-N-acetylmuramoyl-(N-acetylglucosamine)-L-ala-D-glu-meso-2,6-diaminopimeloyl-D-ala-D-ala => H+ + Peptidoglycan subunit of Bacillus subtilis + Undecaprenyl diphosphate  (cytosol)
   MetaNetX MNXR143307, MNXR143306

557. L-Prolinylglycine transport via diffusion (extracellular to periplasm) (PROGLYtex)
   L-Prolinylglycine [extracellular space] <=> L-Prolinylglycine [periplasm]
   MetaNetX MNXR103191

558. L-Prolinylglycine (Pro-Gly) transport via ABC system (periplasm) (PROGLYabcpp)
   ATP [cytosol] + H2O [cytosol] + L-Prolinylglycine [periplasm] => ADP [cytosol] + H+ [cytosol] + Phosphate [cytosol] + L-Prolinylglycine [cytosol]
   Genes: ROTMU0001_RS05820 or (ROTMU0001_RS05820 and ROTMU0001_RS08560)
   MetaNetX MNXR103190

559. L-proline transport via ABC system (PROabc)
   ATP [cytosol] + H2O [cytosol] + L-Proline [extracellular space] => ADP [cytosol] + H+ [cytosol] + Phosphate [cytosol] + L-Proline [cytosol]
   Genes: ROTMU0001_RS07955
   Rhea 29815, 29816; MetaNetX MNXR103210

560. L proline reversible transport via proton symport (PROt2r)
   H+ [extracellular space] + L-Proline [extracellular space] => H+ [cytosol] + L-Proline [cytosol]
   Genes: putP or ROTMU0001_RS08720
   Rhea 28963, 28964; MetaNetX MNXR103211